Organism: Arabidopsis thaliana
Source: PlantGSEA

Genes (13):
- AGP15 (arabinogalactan protein 15)
- EXLA2 (expansin-like A2)
- PDCB4 (plasmodesmata callose-binding protein 4)
- SHV3 (PLC-like phosphodiesterase family protein)
- SLAH3 (SLAC1 homologue 3)
- EXO (Phosphate-responsive 1 family protein)
- XT1 (xylosyltransferase 1)
- AT1G70640 (octicosapeptide/Phox/Bem1p (PB1) domain-containing protein)
- EXPA10 (expansin A10)
- RABA1c (RAB GTPase homolog A1C)
- AT5G24600 (TRP-like ion channel protein (Protein of unknown function, DUF599))
- AT4G20880 (ethylene-responsive nuclear protein / ethylene-regulated nuclear protein (ERT2))
- PHI-1 (Phosphate-responsive 1 family protein)

Set: KRINKE_W30-SENSITIVE-SA_DN
Repressed-Expression profiles of genes regulated by a W30-sensitive pathway in response to SA. (TableS4 PubmedID:17496105)
Collection: Literature
